Pyridoxal 5'-phosphate biosynthesis in Nocardia farcinica (strain IFM 10152)

Class: Cofactor biosynthesis

Member: Pyridoxal 5'-phosphate synthase subunit PdxS, gene pdxS (NFA_37050), UniProt Q5YTD8, EC 4.3.3.6
  aldehydo-D-ribose 5-phosphate + D-glyceraldehyde 3-phosphate + L-glutamine = pyridoxal 5'-phosphate + L-glutamate + phosphate + 3 H2O + H(+) [RHEA:31507]
  Function: Catalyzes the formation of pyridoxal 5'-phosphate from ribose 5-phosphate (RBP), glyceraldehyde 3-phosphate (G3P) and ammonia. The ammonia is provided by the PdxT subunit. Can also use ribulose 5-phosphate and dihydroxyacetone phosphate as substrates, resulting from enzyme-catalyzed isomerization of RBP and G3P, respectively.
  Evidence for the pathway: by sequence model
Member: Pyridoxal 5'-phosphate synthase subunit PdxT, gene pdxT (NFA_37030), UniProt Q5YTE0, EC 4.3.3.6, 3.5.1.2
  aldehydo-D-ribose 5-phosphate + D-glyceraldehyde 3-phosphate + L-glutamine = pyridoxal 5'-phosphate + L-glutamate + phosphate + 3 H2O + H(+) [RHEA:31507]
  L-glutamine + H2O = L-glutamate + NH4(+) [RHEA:15889]
  Evidence for the pathway: by sequence model
